MNXR135058: CTP:RNA cytidylyltransferase (DNA-directed)

Reaction: CTP = diphosphate
Not balanced or not checked.
Compounds:
- CTP (MNXM1103718; chebi:37563), C9H12N3O14P3, charge -4, SMILES NC1=NC(=O)N([C@@H]2O[C@H](COP(=O)([O-])OP(=O)([O-])OP(=O)([O-])[O-])[C@@H](O)[C@H]2O)C=C1
- diphosphate (MNXM11; chebi:33019), HO7P2, charge -3, SMILES [H]OP(=O)([O-])OP(=O)([O-])[O-]
EC numbers: 2.7.7.48 (RNA-directed RNA polymerase); 2.7.7.6 (DNA-directed RNA polymerase)

The same reaction in each source database:
- ModelSEED rxn05847 (CTP:RNA cytidylyltransferase (DNA-directed); CTP:RNA cytidylyltransferase (RNA-directed); R00442; Uridine triphosphate:RNA nucleotidyltransferase (DNA-directed)): CTP = PPi
